Gnai3 (MGI:MGI:95773)
Organism: Mus musculus
Type: Gene Ontology causal activity model

Annotated activities:
- Gnai3 has GTPase activity [author statement supported by traceable reference: PMID 2508088]
- Gnai3 acts causally upstream of or within not regulation of heart contraction [mutant phenotype: PMID 11158953]
- Gnai3 acts causally upstream of or within G protein-coupled receptor signaling pathway [author statement supported by traceable reference: PMID 2508088]
- Gnai3 has protein binding; input Phf24 [physical interaction: PMID 25242222]
Other statements:
- Gnai3 (located in Golgi apparatus) [direct assay: PMID 8192889]
- Gnai3 (located in cytoplasm) [direct assay: PMID 8192889]
- Gnai3 (part of heterotrimeric G-protein complex) [author statement supported by traceable reference: PMID 2508088]